Regulon: CodY regulon
Species: Staphylococcus aureus subsp. aureus N315
Database: RegPrecise 3
Biological process: Amino acid metabolism
Effector: Branched-chain amino acids
Regulator family: CodY
Regulator locus tag: SA1098
Regulog: CodY - Staphylococcaceae
Regulator type: Transcription factor
Regulation mode: repressor
Size: 151 genes in 66 operons
Method: comparative genomics reconstruction; positions are relative to the first gene's start codon

Regulated operons:
Operon SA2357
  Sites: CTTTATCTAAAAATT at -188 (score 4.2); AAAATTCAGAATTTT at -179 (score 4.7)
  SA2357: putative regulatory protein
Operon SA2261
  Site: CATTTTCTGAAAATT at -75 (score 4.9)
  SA2261: putative p-aminobenzoyl-glutamate transporter
Operon SA2260
  Site: AATTTTCAGAAAATG at -174 (score 4.9)
  SA2260: putative short chain dehydrogenase
Operon SA2233
  Site: AATTTTCTGCAAATT at -85 (score 4.7)
  SA2233: integral membrane efflux protein
Operon SA2109
  Site: ATTTTTTAGAAAAAT at -183 (score 4.7)
  SA2109: probable amino-acid or metabolite transporter
Operon SA2002
  Site: AATTTTTAAAAAATT at -220 (score 5.1)
  SA2002: hypothetical regulator
Operon SA1544-serA
  Site: AATTTTCAGAAAATT at -54 (score 5.4)
  SA1544: putative phosphoserine transaminase
  serA (SA1545): D-3-phosphoglycerate dehydrogenase
Operon SA1364
  Site: AATATTTTGATAATT at -66 (score 4.8)
  SA1364: putative sulfurtransferase
Operon SA1363
  Site: AATTATCAAAATATT at -106 (score 4.8)
  SA1363: Lipoate-protein ligase A
Operon SA0883
  Site: AATAGTCAGAATATT at -77 (score 4.9)
  SA0883: hypothetical protein
Operon SA0871
  Sites: ATTTATAAGAATATT at -150 (score 4.3); AATATTCTGAAAAAT at -141 (score 5.1)
  SA0871: sodium-alanine symporter homolog
Operon SA0626
  Site: ATATTTTTGAAAAAT at -195 (score 4.5)
  SA0626: hypothetical protein
Operon SA0601
  Sites: AAAATTCAGAATATT at -400 (score 5); AATATTTTTAATTAT at -391 (score 4.1)
  SA0601: hypothetical protein
Operon SA0367
  Site: AATATTTTTAAAAGT at -121 (score 4.2)
  SA0367: putative NADPH-flavin oxidoreductase
Operon SA0348
  Site: ATTATTCAGAAAATT at -176 (score 5.1)
  SA0348: putative transcriptional regulator
Operon SA0165
  Sites: TTTTATCTAAATATT at -97 (score 4.2); AATATTTAAAAAAAT at -88 (score 4.8)
  SA0165: hypothetical protein
Operon rocC
  Sites: AAAAATCAGAAAATT at -110 (score 4.7); AAAATTTTAATTTTT at -101 (score 4.1)
  rocC (SA1169): amino acid permease
Operon pycA
  Site: ATTAGTTAGAAAATT at -41 (score 4.6)
  pycA (SA0963): pyruvate carboxylase
Operon patA
  Sites: TAATTTCTAAATTTT at -50 (score 4.2); AATTTTTAGACAATA at -41 (score 4.4)
  patA (SA0902): putative aminotransferase A
Operon opuCA-opuCB-opuCC-opuCD
  Site: ATTTGTTTAACAATT at -76 (score 4.1)
  opuCA (SA2237): glycine betaine/carnitine/choline ABC transporter opuCA
  opuCB (SA2236): glycine betaine/carnitine/choline ABC transporter opuCB
  opuCC (SA2235): glycine betaine/carnitine/choline ABC transporter opuCC
  opuCD (SA2234): glycine betaine/carnitine/choline ABC transporter opuCD
Operon oppB-oppC-oppD-oppF-oppA
  Site: AGATTTCAGAAAATT at -66 (score 4.7)
  oppB (SA0845): oligopeptide ABC transporter permease protein OppB
  oppC (SA0846): oligopeptide ABC transporter permease protein OppC
  oppD (SA0847): oligopeptide ABC transporter ATP-binding protein OppD
  oppF (SA0848): oligopeptide ABC transporter ATP-binding protein OppF
  oppA (SA0849): oligopeptide ABC transporter OppA oligopeptide-binding protein
Operon nrgA
  Site: AATTGTCAGATTATT at -38 (score 4.6)
  nrgA (SA1848): ammonium transporter
Operon mtnE-ddh2
  Site: ATTAATCTGAAAATT at -205 (score 4.8)
  mtnE (SA2347): transaminase MtnE involved in methionine biosynthesis via salvage pathway
  ddh2 (SA2346): D-lactate dehydrogenase
Operon metX
  Site: AGTAATCAGAAAATT at -293 (score 4.6)
  metX (SA0011): homoserine-o-acetyltransferase
Operon metN-metP-metQ
  Sites: ATTTGTTAGAAAATT at -272 (score 4.6); AAAATTTAAAATAGT at -263 (score 4.2)
  metN (SA0769): Methionine ABC transporter, ATP-binding protein
  metP (SA0770): Methionine ABC transporter, permease protein
  metQ (SA0771): Methionine ABC transporter, methionine-binding lipoprotein
Operon metI-metC-metF-metE-mdh
  Site: AATTTTCTGAATAAT at -509 (score 5.1)
  metI (SA0347): cystathionine gamma-synthase
  metC (SA0346): cystathionine beta-lyase
  metF (SA0345): 5,10-methylenetetrahydrofolate reductase protein
  metE (SA0344): 5-methyltetrahydropteroyltriglutamate-homocysteine methyltransferase
  mdh (SA0343): hypothetical metal-dependent hydrolase
Operon lysE
  Site: TTTTTTCAGAATATT at -41 (score 4.6)
  lysE (SA0753): lysine exporter protein
Operon asd-dapA-dapB-dapD-ykuR-dapX-lysA
  Site: AATATTCTAAAAATT at -45 (score 5.2)
  asd (SA1226): aspartate semialdehyde dehydrogenase
  dapA (SA1227): dihydrodipicolinate synthase
  dapB (SA1228): dihydrodipicolinate reductase
  dapD (SA1229): tetrahydrodipicolinate acetyltransferase
  ykuR (SA1230): hippurate hydrolase
  dapX (SA1231): hypothetical protein
  lysA (SA1232): diaminopimelate decarboxylase
Operon katA
  Sites: AAAAATTAAAATTTT at -111 (score 4.1); AATTTTCTGATTTTT at -102 (score 4.7)
  katA (SA1170): catalase
Operon ilvE
  Site: AATTTTTAGAAAATT at -92 (score 5.2)
  ilvE (SA0512): branched-chain amino acid aminotransferase
Operon ilvD-ilvB-ilvH-ilvC-leuA-leuB-leuC-leuD-ilvA
  Sites: AATTTTTAGACAATT at -301 (score 4.9); ATATTTCAGAATTTT at -53 (score 4.5)
  ilvD (SA1858): dihydroxy-acid dehydratase
  ilvB (SA1859): acetolactate synthase large subunit
  ilvH (SA1860): acetolactate synthase small subunit
  ilvC (SA1861): alpha-keto-beta-hydroxylacil reductoisomerase
  leuA (SA1862): 2-isopropylmalate synthase
  leuB (SA1863): 3-isopropylmalate dehydrogenase
  leuC (SA1864): isopropylmalate isomerase large subunit
  leuD (SA1865): 3-isopropylmalate dehydratase small subunit
  ilvA (SA1866): threonine dehydratase
Operon icaA-icaD-icaB-icaC
  Site: AATTTTTTAACTTTT at 4 (score 4.4)
  icaA (SA2459): intercellular adhesion protein A
  icaD (SA2460): intercellular adhesion protein D
  icaB (SA2461): intercellular adhesion protein B
  icaC (SA2462): intercellular adhesion protein C
Operon hom-thrC-thrB-SA1167
  Sites: AAAAATCAGAAAATT at -170 (score 4.7); TATATTTTGAATATT at -118 (score 4.6)
  hom (SA1164): homoserine dehydrogenase
  thrC (SA1165): threonine synthase
  thrB (SA1166): homoserine kinase
  SA1167: putative hydrolase of the HAD superfamily
Operon hmrA-SA1934
  Site: AGTTATTAGAAAATT at -143 (score 4.5)
  hmrA (SA1935): N-acyl-L-amino acid amidohydrolase
  SA1934: hypothetical protein
Operon hlb
  Site: AATTAACTGAATATT at -315 (score 4.4)
  hlb (SA1752): truncated beta-hemolysin
Operon hisZ-hisG-hisD-hisC-hisB-hisH-hisA-hisF-hisI
  Site: AATTTTCTGAAAAAG at -142 (score 4.6)
  hisZ (SA2472): ATP phosphoribosyltransferase regulatory subunit
  hisG (SA2471): ATP phosphoribosyltransferase
  hisD (SA2470): histidinol dehydrogenase
  hisC (SA2469): histidinol-phosphate aminotransferase
  hisB (SA2468): imidazoleglycerol-phosphate dehydratase
  hisH (SA2467): imidazole glycerol phosphate synthase glutamine amidotransferase subunit
  hisA (SA2466): phosphoribosylformimino-5-aminoimidazole carboxamide ribotide isomerase
  hisF (SA2465): imidazoleglycerol-phosphate synthase
  hisI (SA2464): histidine biosynthesis bifunctional protein HisIE
Operon gltC
  Sites: CTTTTTTAGAATATT at -169 (score 4.4); AATATTCTGATATTA at -160 (score 4.3)
  gltC (SA0429): transcription activator of glutamate synthase operon
Operon gltB-gltD
  Sites: TAATATCAGAATATT at -35 (score 4.3); AATATTCTAAAAAAG at -26 (score 4.4)
  gltB (SA0430): glutamate synthase large subunit
  gltD (SA0431): NADPH-dependent glutamate synthase beta subunit
Operon glnR-glnA
  Sites: ATTTATCAGATTATT at -187 (score 4.4); ATTATTTTTAAAAAT at -178 (score 4.2)
  glnR (SA1149): HTH-type transcriptional regulator GlnR
  glnA (SA1150): glutamine synthetase
Operon gabT
  Sites: AAAATTCTTAATTAT at -136 (score 4); AATTATCAGAATATA at -127 (score 4.5)
  gabT (SA2397): 4-aminobutyrate aminotransferase
Operon comK
  Site: AATATTCTGACTATT at -147 (score 4.9)
  comK (SA0882): competence transcription factor
Operon capA-capB-capC-capD-capE-capF-capG-capH-capI-capJ-capK-capL-capM-capN-capO-capP
  Site: ATTTTAATGAAAATT at -32 (score 4.1)
  capA (SA0144): capsular polysaccharide synthesis enzyme Cap5A
  capB (SA0145): capsular polysaccharide synthesis enzyme Cap5B
  capC (SA0146): capsular polysaccharide synthesis enzyme Cap8C
  capD (SA0147): capsular polysaccharide synthesis enzyme Cap5D
  capE (SA0148): capsular polysaccharide synthesis enzyme Cap8E
  capF (SA0149): capsular polysaccharide synthesis enzyme Cap5F
  capG (SA0150): capsular polysaccharide synthesis enzyme Cap5G
  capH (SA0151): capsular polysaccharide synthesis enzyme Cap5H
  capI (SA0152): capsular polysaccharide synthesis enzyme Cap5I
  capJ (SA0153): capsular polysaccharide synthesis enzyme Cap5J
  capK (SA0154): capsular polysaccharide synthesis enzyme Cap5K
  capL (SA0155): capsular polysaccharide synthesis enzyme Cap5L
  capM (SA0156): capsular polysaccharide synthesis enzyme Cap5M
  capN (SA0157): capsular polysaccharide synthesis enzyme Cap5N
  capO (SA0158): capsular polysaccharide synthesis enzyme Cap8O
  capP (SA0159): capsular polysaccharide synthesis enzyme Cap5P
Operon butA
  Site: AAATATCTGAATATT at -102 (score 4.7)
  butA (SA0122): acetoin reductase
Operon brnQ2
  Sites: ATTTTTCAGATTTTT at -55 (score 4.5); ATTTTTTAAATTATT at -46 (score 4.5)
  brnQ2 (SA0294): branched-chain amino acid transport system
Operon brnQ1
  Site: AATTTTCAAAAAATT at -117 (score 5.2)
  brnQ1 (SA0180): branched-chain amino acid transport system
Operon aur
  Site: ACTTTTCTGAAAAAT at -68 (score 4.6)
  aur (SA2430): zinc metalloproteinase aureolysin
Operon artQ-artM
  Site: ATAATTATGAATATT at -167 (score 4.3)
  artQ (SA1675): Arginine ABC transport system ArtQ
  artM (SA1674): Arginine ABC transport system ATP-binding protein ArtM
Operon aroC-aroB-aroA-SA1296-SA1295-SA1294-SA1293
  Sites: AATATTAAGATAATT at -150 (score 4.6); ATAATTCTGACATTT at -141 (score 4.2)
  aroC (SA1299): chorismate synthase
  aroB (SA1298): 3-dehydroquinate synthase
  aroA (SA1297): 3-phosphoshikimate 1-carboxyvinyltransferase
  SA1296: hypothetical protein
  SA1295: hypothetical protein
  SA1294: hypothetical protein
  SA1293: hypothetical protein
Operon argG-argH
  Site: AATATTCAGATAACT at -32 (score 4.6)
  argG (SA0822): argininosuccinate synthase
  argH (SA0821): argininosuccinate lyase
Operon appA-appD-appF-appB-appC
  Sites: AAATAACTGAATATT at -93 (score 4.1); AATATTCTAAAAATA at -84 (score 4.7)
  appA (SA0850): oligopeptide transport system oligopeptide-binding protein AppA
  appD (SA0851): oligopeptide transport system ATP-binding protein AppD
  appF (SA0852): oligopeptide transport system ATP-binding protein AppF
  appB (SA0853): oligopeptide transport system permease protein AppB
  appC (SA0854): oligopeptide transport system permease protein AppC
Operon agrB-agrD-agrC-agrA
  Site: AAAATTCTTAAAATT at -261 (score 4.6)
  agrB (SA1842): accessory gene regulator B
  agrD (SAS066): accessory gene regulator D
  agrC (SA1843): accessory gene regulator C
  agrA (SA1844): accessory gene regulator A
Operon acuA-acuC
  Sites: ACATTTCTAATTATT at -114 (score 4.1); ATTATTCAAAATTTT at -105 (score 4.6); AATTTTCTATATAAT at -56 (score 4.3)
  acuA (SA1555): hypothetical protein
  acuC (SA1556): acetoin utilization protein
Operon acsA
  Sites: AAAATTTTGAATAAT at -78 (score 4.6); AATAATTAGAAATGT at -69 (score 4.1)
  acsA (SA1554): acetyl-CoA synthetase
Operon acp
  Sites: ATTTATAAGAATATT at -150 (score 4.3); AATATTCTGAAAAAT at -141 (score 5.1)
  acp (SA0871): Sodium/proton-dependent alanine carrier protein
Operon aapA-aapA
  Site: TATATTTAAAAAAAT at -108 (score 4.3)
  aapA (SA2226): D-serine/D-alanine/glycine transporter
  aapA (SA2227): D-serine/D-alanine/glycine transporter
Operon yocS
  Sites: AATAATCTTAATTTT at -87 (score 4.2); AATTTTCAGAAAAGT at -78 (score 4.9)
  yocS (SA2112): Uncharacterized sodium-dependent transporter yocS
Operon tyrA
  Site: ATTATTCTGAAAATT at -34 (score 5.1)
  tyrA (SA1197): prephenate dehydrogenase
Operon trpE-trpG-trpD-trpC-trpF-trpB-trpA
  Site: AATAATTAGAATTTT at -439 (score 4.5)
  trpE (SA1199): anthranilate synthase component I
  trpG (SA1200): anthranilate synthase component II
  trpD (SA1201): anthranilate phosphoribosyltransferase
  trpC (SA1202): indole-3-glycerol phosphate synthase
  trpF (SA1203): phosphoriborylanthranilate isomerase
  trpB (SA1204): tryptophan synthase beta subunit
  trpA (SA1205): tryptophan synthase alpha subunit
Operon tppB
  Sites: AATATTCTCAATATT at -112 (score 4.6); AATATTTTTATTTTT at -103 (score 4.1)
  tppB (SA0682): di-tripepride ABC transporter
Operon thrA
  Sites: AATATTCAAAATATA at -87 (score 4.6); AATTTTCTGATTTTT at -35 (score 4.7)
  thrA (SA1163): aspartokinase III
Operon tcyP
  Sites: AATATTTTAAAATTA at -72 (score 4.3); TATATTCAAAAATTT at -29 (score 4.4)
  tcyP (SA0368): L-cystine uptake protein tcyP
Operon tcdB-SA1270
  Site: AATATTTTAAATATA at -64 (score 4.5)
  tcdB (SA1271): threonine dehydratase
  SA1270: amino acid permease homolog
Operon sodM
  Sites: AAATTTTATATAATT at -102 (score 4.2); AATTATTATAAAAGT at -41 (score 4)
  sodM (SA0128): superoxide dismutase SodM
Operon sodA
  Site: AAATGTTTAATTATT at -140 (score 4.1)
  sodA (SA1382): superoxide dismutase SodA
Operon SA2398
  Sites: TATATTCTGATAATT at -109 (score 4.5); ATAATTAAGAATTTT at -100 (score 4)
  SA2398: hypothetical protein
Operon SA2396
  Sites: AATTGTTAGAAAATT at -226 (score 4.9); ATTTTTCAGAATTTT at -103 (score 4.8); AATTTTTAGACAAAA at -94 (score 4.2)
  SA2396: putative amino acid transporter
